MNXR206393: reaction in the MetaNetX namespace

Reaction: (9E)-tetradecenoic acid + 2-(7Z-tetradecenoyl)-sn-glycero-3-phospho-(1'-sn-glycerol)(1-) + H(+) = 1,2-di-(7Z-tetradecenoyl)-sn-glycero-3-phospho-(1'-sn-glycerol) + H2O
Mass and charge balanced.
Compounds:
- (9E)-tetradecenoic acid (MNXM1364443; chebi:131381), C14H26O2, charge 0, SMILES CCCC/C=C/CCCCCCCC(=O)O
- 2-(7Z-tetradecenoyl)-sn-glycero-3-phospho-(1'-sn-glycerol)(1-) (MNXM1413263; chebi:234291), C20H38O9P, charge -1, SMILES CCCCCC/C=C\CCCCCC(=O)O[C@H](CO)COP(=O)([O-])OC[C@@H](O)CO
- H(+) (MNXM1; mnx:PROTON), H, charge 1, SMILES [H+]
- 1,2-di-(7Z-tetradecenoyl)-sn-glycero-3-phospho-(1'-sn-glycerol) (MNXM1413267; chebi:234298), C34H63O10P, charge 0, SMILES CCCCCC/C=C\CCCCCC(=O)OC[C@H](COP(=O)(O)OC[C@@H](O)CO)OC(=O)CCCCC/C=C\CCCCCC
- H2O (WATER; mnx:WATER), H2O, charge 0, SMILES [H]O[H]

The same reaction in each source database:
- VMH PLIPA1G141: Water + Phosphatidylglycerol (ditetradec-7-enoyl, n-C14:1) => h + tetradecenoate (n-C14:1) + 2-Acyl-sn-glycero-3-phosphoglycerol (n-C14:1)
